Hexoprenaline (INN)
KEGG drug D08039
Also called: Ipradol (TN)

## Properties
  Formula: C22H32N2O6
  Exact mass: 420.2260
  Mol weight: 420.50

## Efficacy
  Bronchodilator, beta2-Adrenergic receptor agonist

## Targets
  ADRB2

## Pathways of the targets
  Calcium signaling pathway (hsa04020)
  cAMP signaling pathway (hsa04024)
  Neuroactive ligand-receptor interaction (hsa04080)

## Interactions
  Drug interaction

## Class
  Cardiovascular agent
  DG01456  Adrenergic receptor agonist
  DG01455  beta-Adrenergic receptor agonist
  DG01452  beta2-Adrenergic receptor agonist
  DG01951  Catecholamine adrenergic receptor agonist

## Classification
  Anatomical Therapeutic Chemical (ATC) classification > R RESPIRATORY SYSTEM > R03 DRUGS FOR OBSTRUCTIVE AIRWAY DISEASES > R03A ADRENERGICS, INHALANTS > R03AC Selective beta-2-adrenoreceptor agonists > R03AC06 Hexoprenaline
  Anatomical Therapeutic Chemical (ATC) classification > R RESPIRATORY SYSTEM > R03 DRUGS FOR OBSTRUCTIVE AIRWAY DISEASES > R03C ADRENERGICS FOR SYSTEMIC USE > R03CC Selective beta-2-adrenoreceptor agonists > R03CC05 Hexoprenaline
  Drug groups > Cardiovascular agent > DG01456  Adrenergic receptor agonist > DG01455  beta-Adrenergic receptor agonist > DG01452  beta2-Adrenergic receptor agonist > DG01047  Hexoprenaline
  Drug groups > Cardiovascular agent > DG01951  Catecholamine adrenergic receptor agonist > DG01047  Hexoprenaline
  Target-based classification of drugs > G Protein-coupled receptors > Rhodopsin family > Adrenaline > ADRB2

## Comment
  Phenethylamine derivative
  ATC code: R03AC06 R03CC05
  Chemical structure group: DG01047

## Cross-references
  CAS: 3215-70-1
  PubChem: 96024732
  LigandBox: D08039
  NIKKAJI: J7.693G
